Relations of Homo sapiens GRB2 in PhosphoSitePlus, through Pathway Commons

GRB2 has its phosphorylation controlled by ALK [PMID 20554525, 20736484, 23438512, 24927040, 26103942, 33795832 and 2 more]; FGFR2 [PMID 20554525, 20736484, 23438512, 24927040, 26103942, 33795832 and 2 more]; HCK [PMID 20554525, 20736484, 23438512, 24927040, 26103942, 33795832 and 2 more]; JAK2 [PMID 11726515, 18180459, 19273609, 22327338, 25159151, 25884760 and 1 more].
GRB2 has its state changed by ALK [PMID 1374684, 1381348, 2466336, 2833705, 7543144, 7624799 and 144 more]; FGFR2 [PMID 1374684, 1381348, 2466336, 2833705, 7543144, 7624799 and 144 more]; HCK [PMID 1374684, 1381348, 2466336, 2833705, 7543144, 7624799 and 146 more]; JAK2 [PMID 1374684, 1381348, 2466336, 2833705, 7543144, 7624799 and 145 more].